A compound

[Properties]
  Formula: C23H36N7O19P3S(CH2)n

[Reactions]
  ATP + alpha,omega-Dicarboxylic acid + CoA <=> AMP + Diphosphate + this compound (R04157, EC 6.2.1.23)

This compound is omega-Carboxyacyl-CoA.
KEGG compound C03188

[Comment]
  Generic compound in reaction hierarchy

[Cross-references]
  PubChem: 6067
